MNXR198166: L-xylulokinase

Reaction: L-xylulose 5-phosphate (MNXM1238) + H(+) (MNXM1) + ADP (MNXM40333) = L-xylulose (MNXM1371095) + ATP (MNXM3)
Mass and charge balanced.
EC numbers: 2.7.1.53 (L-xylulokinase)

The same reaction in each source database:
- BiGG XYLK2 (L-xylulokinase): ADP C10H12N5O10P2 + H+ + L-Xylulose 5-phosphate = ATP C10H12N5O13P3 + L-Xylulose
- MetaCyc LYXK-RXN: L-xylulose + ATP => H+ + L-xylulose 5-phosphate + ADP
- Rhea 18869: L-xylulose + ATP = L-xylulose 5-phosphate + ADP + H(+)
